FOXD3-AS1 (Homo sapiens): relations recorded in Comparative Toxicogenomics Database

FOXD3-AS1 is affected by cosmetic [PMID 33325755]; flame retardant [PMID 33325755]; perfluorooctanoic acid [PMID 33325755]; phytoestrogen [PMID 33325755]; plasticiser [PMID 33325755]; propofol [PMID 35238236].